bile acid 7beta-dehydroxylation (MetaCyc pathway; reactions matched in BKMS-react)

- indanol dehydrogenase (EC 1.1.1.112) [Homo sapiens AKR1C1, AKR1C2]; 3alpha-hydroxysteroid 3-dehydrogenase (Re-specific) (EC 1.1.1.213); 3alpha(17beta)-hydroxysteroid dehydrogenase (NAD+) (EC 1.1.1.239) [Homo sapiens AKR1C3, HSD17B2, HSD17B8, HSD17B6, HSD17B10; Mus musculus Hsd17b2, Hsd17b8, Hsd17b6, Hsd17b10]; 3alpha-hydroxysteroid 3-dehydrogenase (Si-specific) (EC 1.1.1.50); 3alpha-hydroxycholanate dehydrogenase (NAD+) (EC 1.1.1.52): lithocholate + NAD+ = 3-oxo-5beta-cholan-24-oate + NADH + H+
   note: NADP+ (see R11145); natural substrates
   ids: KEGG R04139; MetaCyc 1.1.1.52-RXN; SABIO-RK 3860; BRENDA BR29316
- 3-dehydro-bile acid DELTA4,6-reductase (EC 1.3.1.114): 3-dehydrolithocholate + NAD+ = 3-oxochol-4-en-24-oate + NADH + H+
   note: natural substrates
   ids: MetaCyc RXN-21341
- cholate-CoA ligase (EC 6.2.1.7) [Homo sapiens SLC27A2, SLC27A5; Mus musculus Slc27a2, Slc27a5]: ATP + ursodeoxycholate + coenzyme A = AMP + diphosphate + ursodeoxycholoyl-CoA
   note: natural substrates
   ids: MetaCyc RXN-21342
- bile acid CoA-transferase (EC 2.8.3.25): 7beta-hydroxy-3-oxochol-4-en-24-oyl-CoA + cholate = 7beta-hydroxy-3-oxochol-4-enate + choloyl-CoA
   note: natural substrates
   ids: MetaCyc RXN-21344
- 3-dehydro-bile acid DELTA4,6-reductase (EC 1.3.1.114): 3-oxochol-4-en-24-oate + NAD+ = 3-oxochol-4,6-dienoate + NADH + H+
   note: natural substrates
   ids: MetaCyc RXN-21340
- 3alpha-hydroxy bile acid-CoA-ester 3-dehydrogenase (EC 1.1.1.395): ursodeoxycholoyl-CoA + NAD+ = 7beta-hydroxy-3-oxochol-24-oyl-CoA + NADH + H+
   note: natural substrates
   ids: MetaCyc RXN-21343
-  (EC 4.2.1.M3): 7beta-hydroxy-3-oxochol-4-enate = 3-oxochol-4,6-dienoate + H2O
   note: natural substrates
   ids: MetaCyc RXN-17419
- 7beta-hydroxy-3-oxochol-24-oyl-CoA 4-desaturase (EC 1.3.1.116): 7beta-Hydroxy-3-oxochol-24-oyl-CoA + NAD+ <=> 7beta-Hydroxy-3-oxochol-4-en-24-oyl-CoA + NADH + H+
   note: natural substrates
   ids: MetaCyc RXN-17416; BRENDA BR52900
Gene names in square brackets are Swiss-Prot proteins with that EC number.